Caption: Proposed mechanism of p38 activation by Hg2+ and selenite and NAC protection. Exposure to Hg2+ reduces GSH levels and TrxR activity leading to the production of ROS and oxidation of Trx which activates the MAP3K ASK-1 and downstream p38. This is phosphorylated and translocates to the nucleus where it promotes inflammatory gene transcription. If cells are pre-exposed to NAC or sodium selenite, GSH or TrxR levels are maintained, the inhibitory effect of Hg2+ mitigated (dotted lines) and no p38 activation is observed. Molecular pathways and signaling cascades are simplified for clarity. Green arrows indicate activation of a pathway and red lines inhibition. Blue arrows indicate links between TrxR inhibition and Trx oxidation, selenite supplementation and Se2− availability and NAC supplementation and Cys availability.
Paper: N-Acetylcysteine or Sodium Selenite Prevent the p38-Mediated Production of Proinflammatory Cytokines by Microglia during Exposure to Mercury (II). Vasco Branco, et al. Toxics. 2022 Aug;10(8):433. PMC9415961, F5
Pathway figure: N-Acetylcysteine or Sodium Selenite Prevent the p38-Mediated Production of Proinflammatory Cytokines by Microglia during Exposure to Mercury (II)
